# NtcB regulon

Organism: Synechococcus sp. PCC 7002
Source: RegPrecise 3
Regulator type: Transcription factor
Regulation mode: activator (repressor)
Size: 6 genes in 5 operons
Method: comparative genomics reconstruction; positions are relative to the first gene's start codon

Regulated operons:
Operon nirA
  Site: ATGCGGCGATCGCAT at -162 (score 4)
  nirA (SYNPCC7002_A1827): ferredoxin--nitrite reductase
Operon ntcB
  Site: ATGCAGTAAACTCAT at -56 (score 4.4)
  ntcB (SYNPCC7002_A1632): nitrogen assimilation transcriptional activator NtcB
Operon psbL-psbJ
  Site: ATGCAGTTTATTCAA at -30 (score 4.2)
  psbL (SYNPCC7002_A0232): photosystem II protein L
  psbJ (SYNPCC7002_A0233): photosystem II protein J
Operon psbM
  Site: ATGCGGAACCTGCAT at -289 (score 4.5)
  psbM (SYNPCC7002_A2151): photosystem II reaction centre M protein
Operon yrdC
  Site: ATGCAGCAATTGCAT at -51 (score 4.8)
  yrdC (SYNPCC7002_A1732): putative YrdC-like RNA-binding protein

Biological process: Nitrogen assimilation
Effector: Nitrite
Regulator family: LysR
Regulator locus tag: SYNPCC7002_A1632
Regulog: NtcB - Cyanobacteria
